Pathway: tetrahydrofolate interconversion
Organism: Escherichia coli O6:H1 (strain CFT073 / ATCC 700928 / UPEC)

Class: One-carbon metabolism

Member: Bifunctional protein FolD, gene folD (c0645), UniProt Q8FK41, EC 1.5.1.5, 3.5.4.9
  (6R)-5,10-methylene-5,6,7,8-tetrahydrofolate + NADP(+) = (6R)-5,10-methenyltetrahydrofolate + NADPH [RHEA:22812]
  (6R)-5,10-methenyltetrahydrofolate + H2O = (6R)-10-formyltetrahydrofolate + H(+) [RHEA:23700]
  Evidence for the pathway: by sequence model
Member: Serine hydroxymethyltransferase, gene glyA (c3073), UniProt P0A826, EC 2.1.2.1
  (6R)-5,10-methylene-5,6,7,8-tetrahydrofolate + glycine + H2O = (6S)-5,6,7,8-tetrahydrofolate + L-serine [RHEA:15481]
  Cofactors: pyridoxal 5'-phosphate
  Location: Cytoplasm
  Evidence for the pathway: by sequence model
